Data on one enzyme class from the literature (BRENDA) (part 1 of 2)
Reaction: beta-D-galactopyranosyl-(1->3)-N-acetyl-D-glucosamine + phosphate = alpha-D-galactopyranose 1-phosphate + N-acetyl-D-glucosamine
Substrates and products in Bifidobacterium longum: beta-D-galactopyranosyl-1,3-N-acetyl-D-galactosamine + phosphate <=> alpha-D-galactopyranose 1-phosphate + N-acetyl-D-galactosamine [Kitaoka 2005]; beta-D-galactopyranosyl-1,3-N-acetyl-D-glucosoamine + phosphate <=> alpha-D-galactopyranose 1-phosphate + N-acetyl-D-glucosamine [Kitaoka 2005]; beta-D-galactopyranosyl-1,3-N-acetyl-D-glucosamine + phosphate -> alpha-D-galactose 1-phosphate + N-acetyl-D-glucosamine [Xiao 2010, Suzuki 2008, Hidaka 2009]; alpha-D-galactose 1-phosphate + N-acetyl-galactosamine -> beta-D-galactopyranosyl-1,3-N-acetyl-D-galactosmine + phosphate [Nishimoto 2009]; beta-D-galactopyranosyl-1,3-N-acetyl-D-galactosamine + phosphate -> alpha-D-galactose 1-phosphate + N-acetyl-D-galactosamine [Suzuki 2008, Hidaka 2009]; galacto-N-biose + phosphate -> alpha-D-galactose 1-phosphate + N-acetyl-D-galactosamine [Nishimoto 2012]; lacto-N-biose I + phosphate -> alpha-D-galactose 1-phosphate + N-acetyl-D-glucosamine [Nishimoto 2012]; substrate specificity, overview. Structurally determined substrate preference for galacto-N-biose and lacto-N-biose I [Nishimoto 2012]
KM in Bifidobacterium longum: 1.72 mM for alpha-D-galactose 1-phosphate (wild type enzyme, using N-acetyl-D-glucosamine as cosubstrate) [Hidaka 2009]; 17 mM for alpha-D-galactose 1-phosphate (mutant enzyme Y362F, using N-acetyl-D-glucosamine as cosubstrate) [Hidaka 2009]; 19 mM for alpha-D-galactose 1-phosphate (mutant enzyme F364N, using N-acetyl-D-glucosamine as cosubstrate) [Hidaka 2009]; 24 mM for alpha-D-galactose 1-phosphate (mutant enzyme N166A, using N-acetyl-D-glucosamine as cosubstrate) [Hidaka 2009]; 2.8 mM for lacto-N-biose I (pH 7.5, 30°C, wild-type enzyme) [Nishimoto 2012]; 6.7 mM for galacto-N-biose (pH 7.5, 30°C, mutant V162T) [Nishimoto 2012]; 7.7 mM for galacto-N-biose (pH 7.5, 30°C, wild-type enzyme) [Nishimoto 2012]; 8.4 mM for lacto-N-biose I (pH 7.5, 30°C, mutant P161S) [Nishimoto 2012]; 13 mM for lacto-N-biose I (pH 7.5, 30°C, mutant S336A) [Nishimoto 2012]; 20 mM for galacto-N-biose (pH 7.5, 30°C, mutant S336A) [Nishimoto 2012]; 22 mM for lacto-N-biose I (pH 7.5, 30°C, mutant V162T) [Nishimoto 2012]; 27 mM for galacto-N-biose (pH 7.5, 30°C, mutant P161S) [Nishimoto 2012]; 46 mM for lacto-N-biose I (pH 7.5, 30°C, mutant P161S/S336A) [Nishimoto 2012]; 120 mM for galacto-N-biose (pH 7.5, 30°C, mutant P161S/S336A) [Nishimoto 2012]
kcat in Bifidobacterium longum: 0.09 s-1 for alpha-D-galactose 1-phosphate (mutant enzyme Y362F, using N-acetyl-D-glucosamine as cosubstrate) [Hidaka 2009]; 0.3 s-1 for alpha-D-galactose 1-phosphate (mutant enzyme N166A, using N-acetyl-D-glucosamine as cosubstrate) [Hidaka 2009]; 4.83 s-1 for alpha-D-galactose 1-phosphate (mutant enzyme F364N, using N-acetyl-D-glucosamine as cosubstrate) [Hidaka 2009]; 10.7 s-1 for alpha-D-galactose 1-phosphate (wild type enzyme, using N-acetyl-D-glucosamine as cosubstrate) [Hidaka 2009]; 3.5 s-1 for galacto-N-biose (pH 7.5, 30°C, mutant S336A) [Nishimoto 2012]; 3.7 s-1 for galacto-N-biose (pH 7.5, 30°C, mutant P161S/S336A) [Nishimoto 2012]; 15 s-1 for lacto-N-biose I (pH 7.5, 30°C, mutants S336A and) [Nishimoto 2012]; 27 s-1 for lacto-N-biose I (pH 7.5, 30°C, wild-type enzyme) [Nishimoto 2012]; 27 s-1 for galacto-N-biose (pH 7.5, 30°C, mutant V162T) [Nishimoto 2012]; 33 s-1 for galacto-N-biose (pH 7.5, 30°C, mutant P161S) [Nishimoto 2012]; 33 s-1 for lacto-N-biose I (pH 7.5, 30°C, mutant V162T) [Nishimoto 2012]; 39 s-1 for lacto-N-biose I (pH 7.5, 30°C, mutant P161S) [Nishimoto 2012]; 65 s-1 for galacto-N-biose (pH 7.5, 30°C, wild-type enzyme) [Nishimoto 2012]
kcat/KM in Bifidobacterium longum: 0.005 mM-1 s-1 for alpha-D-galactose 1-phosphate (mutant enzyme Y362F, using N-acetyl-D-glucosamine as cosubstrate) [Hidaka 2009]; 0.012 mM-1 s-1 for alpha-D-galactose 1-phosphate (mutant enzyme N166A, using N-acetyl-D-glucosamine as cosubstrate) [Hidaka 2009]; 0.26 mM-1 s-1 for alpha-D-galactose 1-phosphate (mutant enzyme F364N, using N-acetyl-D-glucosamine as cosubstrate) [Hidaka 2009]; 6.21 mM-1 s-1 for alpha-D-galactose 1-phosphate (wild type enzyme, using N-acetyl-D-glucosamine as cosubstrate) [Hidaka 2009]; 0.031 mM-1 s-1 for galacto-N-biose (pH 7.5, 30°C, mutant P161S/S336A) [Nishimoto 2012]; 0.17 mM-1 s-1 for galacto-N-biose (pH 7.5, 30°C, mutant S336A) [Nishimoto 2012]; 0.34 mM-1 s-1 for lacto-N-biose I (pH 7.5, 30°C, mutant P161S/S336A) [Nishimoto 2012]; 1.1 mM-1 s-1 for lacto-N-biose I (pH 7.5, 30°C, mutant S336A) [Nishimoto 2012]; 1.2 mM-1 s-1 for galacto-N-biose (pH 7.5, 30°C, mutant P161S) [Nishimoto 2012]; 1.5 mM-1 s-1 for lacto-N-biose I (pH 7.5, 30°C, mutant V162T) [Nishimoto 2012]; 4 mM-1 s-1 for galacto-N-biose (pH 7.5, 30°C, mutant V162T) [Nishimoto 2012]; 4.6 mM-1 s-1 for lacto-N-biose I (pH 7.5, 30°C, mutant P161S) [Nishimoto 2012]; 8.5 mM-1 s-1 for galacto-N-biose (pH 7.5, 30°C, wild-type enzyme) [Nishimoto 2012]; 9.3 mM-1 s-1 for lacto-N-biose I (pH 7.5, 30°C, wild-type enzyme) [Nishimoto 2012]
Specific activity in Bifidobacterium longum: 19 µmol/min/mg (pH 7.0, 30°C) [Kitaoka 2005]
Function in Bifidobacterium longum: physiological function (GLNBP plays a key role in the colonization of bifidobacteria in the infant intestine) [Xiao 2010]; physiological function (key enzyme for intestinal growth, phosphorolyses galacto-N-biose and lacto-N-biose I with anomeric inversion) [Hidaka 2009]; evolution (the GalHexNAcP belongs to the glycoside hydrolase family 112, GH112) [Nishimoto 2012]; the residues at positions 162, 161, and 336 determine the substrate specificity, structure-function relationship, molecular docking, and specificity prediction, overview. The side-chain hydroxyl group of S336 forms a hydrogen bond with the side-chain nitrogen atom of R358, which plays a significant role in catalysis [Nishimoto 2012]
Variants in Bifidobacterium longum: D313N (mutant with undetectable activity) [Hidaka 2009]; F364N (mutant shows severely impaired activity) [Hidaka 2009]; N166A (mutant shows severely impaired activity) [Hidaka 2009]; R210E (the mutant shows no detectable activity) [Hidaka 2009]; R32E (the mutant shows no detectable activity) [Hidaka 2009]; R358E (the mutant shows no detectable activity) [Hidaka 2009]; Y362F (the mutation results in about 1000fold reduction of the catalytic efficiency) [Hidaka 2009]; Y362N (the mutation results in the complete loss of the activity) [Hidaka 2009]; P161S (site-directed mutagenesis, the mutation leads to an increase in the selectivity on lacto-N-biose I) [Nishimoto 2012]; P161S/S336A (site-directed mutagenesis) [Nishimoto 2012]; S336A (site-directed mutagenesis, the mutation leads to an increase in the selectivity on lacto-N-biose I) [Nishimoto 2012]; V162T (site-directed mutagenesis, the mutation leads to an increase in the selectivity on galacto-N-biose) [Nishimoto 2012]
Subunits in Bifidobacterium longum: x * 84327, calculated [Kitaoka 2005]
Molecular weight in Bifidobacterium longum: 84327 Da (x * 84327, calculated) [Kitaoka 2005]
pH optimum in Bifidobacterium longum: 7.5 (assay at) [Nishimoto 2012]
Temperature optimum in Bifidobacterium longum: 30 °C (assay at) [Nishimoto 2012]
Crystal structure in Bifidobacterium longum: in complex with beta-D-galactopyranosyl-1,3-N-acetyl-D-glucosamine and beta-D-galactopyranosyl-1,3-N-acetyl-D-galactosamine [Suzuki 2008]; sitting drop vapor diffusion method, using 0.1 M sodium cacodylate (pH 6.5), 0.2 M Mg(NO3)2, and 15% (v/v) polyethylene glycol 4000 [Hidaka 2009]
Cloning in Bifidobacterium longum: expressed in Escherichia coli B834 (DE3) cells [Suzuki 2008]; the non-labeled enzyme is expressed in Escherichia coli BL21(DE3) cells, the selenomethionine-labeled enzyme is expressed in Escherichia coli strain B834 (DE3) [Hidaka 2009]; DNA and amino acid sequence determination and analysis, sequence comparisons, phylogenetic analysis, exxpression of His-tagged wild-type and mutant enzymes in Escherichia coli strain BL21 (DE3) [Nishimoto 2012]
Purification in Bifidobacterium longum: recombinant His-tagged wild-type and mutant enzymes from Escherichia coli strain BL21 (DE3) by nickel affinity chromatography [Nishimoto 2012]
Substrates and products in Bifidobacterium bifidum JCM 1254: beta-D-galactopyranosyl-1,3-N-acetyl-D-galactosmine + phosphate -> alpha-D-galactose 1-phosphate + N-acetyl-D-galactosamine [Nishimoto 2007b, Nishimoto 2007c]; beta-D-galactopyranosyl-1,3-N-acetyl-D-glucosamine + phosphate -> alpha-D-galactose 1-phosphate + N-acetyl-D-glucosamine [Nishimoto 2007b, Nishimoto 2007c]
Specific activity in Bifidobacterium bifidum JCM 1254: 0.0002 µmol/min/mg (D313N, no activity, D313 is probably the catalytic proton donor site) [Nishimoto 2007b]; 0.06 µmol/min/mg (E356Q) [Nishimoto 2007b]; 0.17 µmol/min/mg (D29N) [Nishimoto 2007b]; 0.22 µmol/min/mg (D160N) [Nishimoto 2007b]; 0.31 µmol/min/mg (E319Q) [Nishimoto 2007b]; 0.53 µmol/min/mg (E568Q) [Nishimoto 2007b]; 0.72 µmol/min/mg (D232N) [Nishimoto 2007b]; 0.9 µmol/min/mg (D182N) [Nishimoto 2007b]; 1.68 µmol/min/mg (E259Q) [Nishimoto 2007b]; 2.85 µmol/min/mg (D280N) [Nishimoto 2007b]; 3.61 µmol/min/mg (D35N) [Nishimoto 2007b]; 3.93 µmol/min/mg (E377Q) [Nishimoto 2007b]; 4.79 µmol/min/mg (E475Q) [Nishimoto 2007b]; 5.41 µmol/min/mg (D491N) [Nishimoto 2007b]; 5.71 µmol/min/mg (D348N) [Nishimoto 2007b]; 5.73 µmol/min/mg (E249Q) [Nishimoto 2007b]; 5.84 µmol/min/mg (E691Q) [Nishimoto 2007b]; 5.9 µmol/min/mg (D561N) [Nishimoto 2007b]; 6.09 µmol/min/mg (D331N) [Nishimoto 2007b]; 6.71 µmol/min/mg (D490N) [Nishimoto 2007b]; 7.26 µmol/min/mg (D108N) [Nishimoto 2007b]; 7.32 µmol/min/mg (D344N) [Nishimoto 2007b]; 7.98 µmol/min/mg (D373N) [Nishimoto 2007b]; 9.2 µmol/min/mg (D260N) [Nishimoto 2007b]; 10 µmol/min/mg (LNBP2) [Nishimoto 2007b]; 10.5 µmol/min/mg (LNBP1, all mutants display decreased activities, D313N has no activity) [Nishimoto 2007b]; 3.5 µmol/min/mg (alpha-D-galactose 1-phosphate as substrate) [Nishimoto 2007c]
Variants in Bifidobacterium bifidum JCM 1254: D108N (site-directed mutagenesis) [Nishimoto 2007b]; D160N (site-directed mutagenesis) [Nishimoto 2007b]; D182N (site-directed mutagenesis) [Nishimoto 2007b]; D232N (site-directed mutagenesis) [Nishimoto 2007b]; D260N (site-directed mutagenesis) [Nishimoto 2007b]; D280N (site-directed mutagenesis) [Nishimoto 2007b]; D29N (site-directed mutagenesis) [Nishimoto 2007b]; D313N (site-directed mutagenesis) [Nishimoto 2007b]; D331N (site-directed mutagenesis) [Nishimoto 2007b]; D344N (site-directed mutagenesis) [Nishimoto 2007b]; D348N (site-directed mutagenesis) [Nishimoto 2007b]; D35N (site-directed mutagenesis) [Nishimoto 2007b]; D373N (site-directed mutagenesis) [Nishimoto 2007b]; D490N (site-directed mutagenesis) [Nishimoto 2007b]; D491N (site-directed mutagenesis) [Nishimoto 2007b]; D561N (site-directed mutagenesis) [Nishimoto 2007b]; E249Q (site-directed mutagenesis) [Nishimoto 2007b]; E259Q (site-directed mutagenesis) [Nishimoto 2007b]; E319Q (site-directed mutagenesis) [Nishimoto 2007b]; E356Q (site-directed mutagenesis) [Nishimoto 2007b]; E377Q (site-directed mutagenesis) [Nishimoto 2007b]; E475Q (site-directed mutagenesis) [Nishimoto 2007b]; E568Q (site-directed mutagenesis) [Nishimoto 2007b]; E691Q (site-directed mutagenesis) [Nishimoto 2007b]
Cloning in Bifidobacterium bifidum JCM 1254: expression in Escherichia coli [Nishimoto 2007b, Nishimoto 2007c]
Purification in Bifidobacterium bifidum JCM 1254: of the recombinant proteins by Ni-NTA spin column chromatography [Nishimoto 2007b]; of the recombinant protein by Ni-NTA spin column chromatography [Nishimoto 2007c]
Application in Bifidobacterium bifidum JCM 1254: biotechnology (LNBP is cultured with sucrose phosphorylase, UDP-glucose hexose 1-phosphate uridylyltransferase, and UDP-glucose 4-epimerase to produce beta-D-galactopyranosyl-1,3-N-acetyl-D-glucosamine using sucrose as substrate in a 10l reaction mixture, 500 mmol beta-D-galactopyranosyl-1,3-N-acetyl-D-glucosamine are produced after 600 h, beta-D-galactopyranosyl-1,3-N-acetyl-D-glucosamine can be used as bifidus factor in human milk) [Nishimoto 2007c]
Natural substrates and products in Bifidobacterium longum subsp. Longum: the enzyme reversibly phosphorolyzes galacto-N-biose (Galbeta1, 3GalNAc, GNB) and/or lacto-N-biose I (Galbeta1,3GlcNAc,LNB) to form alpha-galactose 1-phosphate (Gal1P) and the corresponding N-acetylhexosamine [Koyama 2013]
Substrates and products in Bifidobacterium longum subsp. Longum: beta-D-galactopyranosyl-1,3-N-acetyl-D-galactosmine + phosphate -> alpha-D-galactose 1-phosphate + N-acetyl-D-galactosamine (the gene operon for LNBP lnpABCD encodes a lacto-N-biose I and beta-D-galactopyranosyl-1,3-N-acetyl-D-galactosmine metabolic pathway with lacto-N-biose phosphorylase, N-acetylhexosamine 1-kinase, UDP-glucose hexose 1-phosphate uridylyltransferase, and UDP-glucose 4-epimerase, this pathway is involved in the intestinal colonization of bifidobacteria and utilizes lacto-N-biose I from human milk oligosaccharides or beta-D-galactopyranosyl-1,3-N-acetyl-D-galactosmine from mucin sugars) [Nishimoto 2007a]; beta-D-galactopyranosyl-1,3-N-acetyl-D-glucosamine + phosphate -> alpha-D-galactose 1-phosphate + N-acetyl-D-glucosamine [Nishimoto 2007a]; beta-D-galactopyranosyl-1,3-N-acetyl-D-galactosmine + phosphate -> alpha-D-galactose 1-phosphate + N-acetyl-galactosamine [Nakajima 2008a]; beta-D-galactopyranosyl-1,3-N-acetyl-D-glucosamine + phosphate -> alpha-D-galactose 1-phosphate + N-acetyl-glucosamine [Nakajima 2008a]; alpha-D-galactopyranose 1-phosphate + N-acetyl-D-glucosamine -> beta-D-galactopyranosyl-(1->3)-N-acetyl-D-glucosamine + phosphate [Nishimoto 2020]; alpha-D-galactose 1-phosphate + N-acetyl-galactosamine <=> beta-D-galactopyranosyl-1,3-N-acetyl-D-galactosmine + phosphate [Nishimoto 2020]; beta-D-galactopyranosyl-1,3-N-acetyl-D-galactosmine + phosphate <=> alpha-D-galactose 1-phosphate + N-acetyl-galactosamine [Nishimoto 2020]
KM in Bifidobacterium longum subsp. Longum: 0.43 mM for phosphate (beta-D-galactopyranosyl-1,3-N-acetyl-D-glucosamine as substrate) [Nakajima 2008a]; 0.58 mM for phosphate (beta-D-galactopyranosyl-1,3-N-acetyl-D-galactosmine as substrate) [Nakajima 2008a]; 2.1 mM for beta-D-galactopyranosyl-1,3-N-acetyl-D-glucosamine [Nakajima 2008a]; 5.6 mM for beta-D-galactopyranosyl-1,3-N-acetyl-D-galactosmine [Nakajima 2008a]
Function in Bifidobacterium longum subsp. Longum: metabolism (the enzyme is important in the specific pathway for utilization of galacto-N-biose and lacto-N-biose, the latter is a major structural disaccharide in the core structures of human milk oligosaccharides) [Koyama 2013]; physiological function (key enzyme in the enzymatic production of lacto-N-biose I) [Koyama 2013]
Variants in Bifidobacterium longum subsp. Longum: C236E (random mutagenesis, the mutant shows decreased thermostability and reduced activity compared to the wild-type) [Koyama 2013]; C236F (random mutagenesis, the mutant shows highly increased thermostability and inacreased activity compared to the wild-type) [Koyama 2013]; C236H (random mutagenesis, the mutant shows slightly increased thermostability compared to the wild-type) [Koyama 2013]; C236P (random mutagenesis, the mutant shows highly increased thermostability and reduced activity compared to the wild-type) [Koyama 2013]; C236W (random mutagenesis, the mutant shows slightly increased thermostability compared to the wild-type) [Koyama 2013]; C236Y (random mutagenesis, the mutant shows highly increased thermostability and increased activity compared to the wild-type. In the mutant, the hydroxyl group of Tyr236 forms a hydrogen bond with the carboxyl group of E319. Mutant C236Y shows a 1.6fold higher specific activity than the wild-type) [Koyama 2013]; C236Y/D576V (random mutagenesis, the mutant shows highly increased thermostability compared to the wild-type) [Koyama 2013]; D576A (random mutagenesis, the mutant shows highly increased thermostability compared to the wild-type) [Koyama 2013]; D576F (random mutagenesis, the mutant shows highly increased thermostability and reduced activity compared to the wild-type) [Koyama 2013]; D576G (random mutagenesis, the mutant shows highly increased thermostability and increased activity compared to the wild-type) [Koyama 2013]; D576I (random mutagenesis, the mutant shows highly increased thermostability compared to the wild-type) [Koyama 2013]; D576L (random mutagenesis, the mutant shows highly increased thermostability compared to the wild-type) [Koyama 2013]; D576M (random mutagenesis, the mutant shows highly increased thermostability compared to the wild-type) [Koyama 2013]; D576P (random mutagenesis, the mutant shows decreased thermostability compared to the wild-type) [Koyama 2013]; D576V (random mutagenesis, the mutant shows highly increased thermostability compared to the wild-type) [Koyama 2013]; D576W (random mutagenesis, the mutant shows highly increased thermostability and reduced activity compared to the wild-type) [Koyama 2013]; G437S (random mutagenesis, the mutant shows slightly increased thermostability and slightly reducd activity compared to the wild-type) [Koyama 2013]; enzyme engineering for improved thermostability, random mutagenesis GLNBP library construction using error-prone polymerase chain reaction and mutant screening, overview [Koyama 2013]
Variants in Bifidobacterium longum subsp. Longum: N506S (random mutagenesis, the mutant shows slightly increased thermostability and reduced activity compared to the wild-type) [Koyama 2013]; R290H (random mutagenesis, the mutant shows slightly increased thermostability and slightly reduced activity compared to the wild-type) [Koyama 2013]; R290H/G437S/N506S (random mutagenesis, the mutant shows highly increased thermostability and reduced activity compared to the wild-type) [Koyama 2013]
pH optimum in Bifidobacterium longum subsp. Longum: 7 (assay at) [Koyama 2013]
Temperature optimum in Bifidobacterium longum subsp. Longum: 55 °C (wild-type enzyme) [Koyama 2013]
Temperature range in Bifidobacterium longum subsp. Longum: 30-60 °C (temperature-activity profiles of recombinant wild-type and mutant enzymes, overview) [Koyama 2013]
Thermal stability in Bifidobacterium longum subsp. Longum: 55 °C (rapid inactivation of wild-type enzyme, slower inactivation of mutants R209H, G437S, and N506S, mutants C236Y and D576V retain some activity) [Koyama 2013]
Crystal structure in Bifidobacterium longum subsp. Longum: purified recombinant enzyme mutant C236Y, X-ray diffraction structure determination and analysis at 2.6 A resolution [Koyama 2013]
Cloning in Bifidobacterium longum subsp. Longum: gene lnpA, sequence comparisons, recombinant expression of wild-type and mutant enzymes in Escherichia coli strain strain BL21 [Koyama 2013]; expression in Escherichia coli [Nishimoto 2020]
Application in Bifidobacterium longum subsp. Longum: synthesis (large scale production of lacto-N-biose I, a building block of type I human milk oligosaccharides) [Nishimoto 2020]
Substrates and products in Lachnoclostridium phytofermentans: galacto-N-biose + phosphate <=> alpha-D-galactose 1-phosphate + N-acetyl-D-galactosamine [Nakajima 2009a]; lacto-N-biose I + phosphate <=> alpha-D-galactose 1-phosphate + N-acetyl-D-glucosamine [Nakajima 2009a]; lacto-N-biose I + phosphate -> alpha-D-galactose 1-phosphate + N-acetyl-D-glucosamine [Nakajima 2009a]; Cphy0577 protein does not show activity on either L-Rha, D-Glc, or D-Gal [Nakajima 2009a]; Cphy3030 protein does not show activity on either L-Rha, D-Glc, or D-Gal [Nakajima 2009a]
KM in Lachnoclostridium phytofermentans: 1.9 mM for N-acetyl-D-glucosamine [Nakajima 2009a]; 2.8 mM for lacto-N-biose I [Nakajima 2009a]; 3.3 mM for N-acetyl-D-galactosamine [Nakajima 2009a]; 3.4 mM for N-acetyl-D-glucosamine [Nakajima 2009a]; 4.5 mM for lacto-N-biose I [Nakajima 2009a]; 8 mM for galacto-N-biose [Nakajima 2009a]; 10 mM for galacto-N-biose [Nakajima 2009a]
kcat in Lachnoclostridium phytofermentans: 34 s-1 for N-acetyl-D-galactosamine [Nakajima 2009a]; 39 s-1 for lacto-N-biose I [Nakajima 2009a]; 39 s-1 for galacto-N-biose [Nakajima 2009a]; 40 s-1 for lacto-N-biose I [Nakajima 2009a]; 42 s-1 for N-acetyl-D-glucosamine [Nakajima 2009a]; 48 s-1 for N-acetyl-D-galactosamine [Nakajima 2009a]; 49 s-1 for N-acetyl-D-glucosamine [Nakajima 2009a]; 50 s-1 for galacto-N-biose [Nakajima 2009a]
Localisation in Lachnoclostridium phytofermentans: cytosol (proteins are predicted not to possess N-terminal signal peptides) [Nakajima 2009a]
Molecular weight in Lachnoclostridium phytofermentans: 80000 Da (SDS-PAGE) [Nakajima 2009a]; 84860 Da (calculated) [Nakajima 2009a]; 84940 Da (calculated) [Nakajima 2009a]
pH optimum in Lachnoclostridium phytofermentans: 6-7 (optimum activity at neutral pH) [Nakajima 2009a]
Thermal stability in Lachnoclostridium phytofermentans: 30 °C (protein is thermostable up to 30°C) [Nakajima 2009a]; 45 °C (protein is thermostable up to 45°C) [Nakajima 2009a]
Cloning in Lachnoclostridium phytofermentans: expressed in Escherichia coli BL21(DE3) [Nakajima 2009a]
Application in Lachnoclostridium phytofermentans: synthesis (suitable catalyst for practical syntheses of oligosaccharides) [Nakajima 2009a]
Reaction and mechanism in Bifidobacterium bifidum: beta-D-galactopyranosyl-(1->3)-N-acetyl-D-glucosamine + phosphate = alpha-D-galactopyranose 1-phosphate + N-acetyl-D-glucosamine (reaction also occurs with beta-D-galactopyranosyl-(1->3)-N-acetyl-D-galactosamine as the substrate, giving N-acetyl-D-galactosamine as the product) [Derensy-Dron 1999]
Substrates and products in Bifidobacterium bifidum: alpha-D-galactose 1-phosphate + N-acetyl-D-glucosamine -> lacto-N-biose + phosphate [Derensy-Dron 1999]; beta D-galactosido-(1,3)-N-acetylgalactosamine + H2O <=> alpha-D-galactose-1-phosphate + GalNAc [Derensy-Dron 1999]; beta-D-galactopyranosyl-1,3-N-acetyl-D-glucosoamine + phosphate <=> alpha-D-galactopyranose 1-phosphate + N-acetyl-D-glucosamine (hydrolysis involves a Walden inversion) [Derensy-Dron 1999]; beta-D-galactopyranosyl-1,3-N-acetyl-D-galactosamine + phosphate <=> alpha-D-galactopyranose 1-phosphate + N-acetyl-D-galactosamine [Kitaoka 2005]; beta-D-galactopyranosyl-1,3-N-acetyl-D-glucosoamine + phosphate <=> alpha-D-galactopyranose 1-phosphate + N-acetyl-D-glucosamine [Kitaoka 2005]; beta-D-galactopyranosyl-1,3-N-acetyl-D-glucosamine + phosphate -> alpha-D-galactose 1-phosphate + N-acetyl-D-glucosamine [Xiao 2010]
KM in Bifidobacterium bifidum: 1.6 mM for alpha-D-galactose 1-phosphate [Derensy-Dron 1999]; 2.7 mM for phosphate [Derensy-Dron 1999]
Specific activity in Bifidobacterium bifidum: 10 µmol/min/mg (pH 7.0, 30°C) [Kitaoka 2005]
Function in Bifidobacterium bifidum: physiological function (GLNBP plays a key role in the colonization of bifidobacteria in the infant intestine) [Xiao 2010]
Localisation in Bifidobacterium bifidum: intracellular [Derensy-Dron 1999]
Subunits in Bifidobacterium bifidum: x * 86000, SDS-PAGE [Kitaoka 2005]; N-terminal amino acid sequence [Kitaoka 2005]
Molecular weight in Bifidobacterium bifidum: 140000 Da (gel filtration) [Derensy-Dron 1999]; 86000 Da (x * 86000, SDS-PAGE) [Kitaoka 2005]
pH optimum in Bifidobacterium bifidum: 5.5-6 (reverse reaction) [Derensy-Dron 1999]; 6-6.5 (galactophosphorolytic activity) [Derensy-Dron 1999]
Temperature optimum in Bifidobacterium bifidum: 50-55 °C (phosphorolysis and reverse reaction) [Derensy-Dron 1999]
Thermal stability in Bifidobacterium bifidum: 20-60 °C [Derensy-Dron 1999]
Stability in Bifidobacterium bifidum: unstable after cell lysis [Derensy-Dron 1999]
Purification in Bifidobacterium bifidum: partly [Derensy-Dron 1999]
Application in Bifidobacterium bifidum: medicine (galactosyl-N-acetylhexosamine phosphorylase has a predominant role in the digestive tract of human and in the metabolism of galactose) [Derensy-Dron 1999]; nutrition (dairy industry production of different fermented bifidobacteria milks) [Derensy-Dron 1999]; synthesis (production of dissaccharidic structures instead of chemical synthesis) [Derensy-Dron 1999]
Substrates and products in Cutibacterium acnes: beta-D-galactopyranosyl-1,3-N-acetyl-D-galactosamine + phosphate -> alpha-D-galactose 1-phosphate + N-acetyl-D-galactosamine [Nakajima 2009b]; beta-D-galactopyranosyl-1,3-N-acetyl-D-galactosamine + phosphate <=> alpha-D-galactose 1-phosphate + N-acetyl-D-galactosamine (GnpA shows approximately 70times higher specific activity of phosphorolysis on beta-D-galactopyranosyl-1,3-N-acetyl-D-galactosamine than that on beta-D-galactopyranosyl-1,3-N-acetyl-D-glucosamine; product: specific activity on N-acetyl-D-galactosamine is approximately 60times higher than that on N-acetyl-D-glucosamine) [Nakajima 2009b]; beta-D-galactopyranosyl-1,3-N-acetyl-D-glucosamine + phosphate -> alpha-D-galactose 1-phosphate + N-acetyl-D-glucosamine [Nakajima 2009b]; beta-D-galactopyranosyl-1,3-N-acetyl-D-glucosamine + phosphate <=> alpha-D-galactose 1-phosphate + N-acetyl-D-glucosamine (GnpA shows approximately 70times higher specific activity of phosphorolysis on beta-D-galactopyranosyl-1,3-N-acetyl-D-galactosamine than that on beta-D-galactopyranosyl-1,3-N-acetyl-D-glucosamine) [Nakajima 2009b]; GnpA shows a weak activity on alpha-N-acetylgalactosaminyl-O-serine and does not exhibit significant activity (kcat less than 0.1 s-1) on D-galactose, D-glucose, glucosamine, 2-deoxy-glucose, D-fructose, mannose, maltose, and sucrose, N-acetylgalactosamine 6-sulfate, and N-acetylglucosamine 6-sulfate, GnpA does not act on either D-glucose 1-phosphate or N-acetyl-D-glucosamine 1-phosphate [Nakajima 2009b]
KM in Cutibacterium acnes: 11 mM for N-acetyl-D-galactosamine (in 100 mM MOPS buffer (pH 7.0) at 37°C) [Nakajima 2009b]; 130 mM for N-acetyl-D-glucosamine (in 100 mM MOPS buffer (pH 7.0) at 37°C) [Nakajima 2009b]; 140 mM for beta-D-galactopyranosyl-1,3-N-acetyl-D-galactosamine (in 100 mM MOPS buffer (pH 7.0) at 37°C) [Nakajima 2009b]; 1300 mM for beta-D-galactopyranosyl-1,3-N-acetyl-D-glucosamine (in 100 mM MOPS buffer (pH 7.0) at 37°C) [Nakajima 2009b]
kcat in Cutibacterium acnes: 5.9 s-1 for N-acetyl-D-glucosamine (in 100 mM MOPS buffer (pH 7.0) at 37°C) [Nakajima 2009b]; 14 s-1 for beta-D-galactopyranosyl-1,3-N-acetyl-D-glucosamine (in 100 mM MOPS buffer (pH 7.0) at 37°C) [Nakajima 2009b]; 42 s-1 for N-acetyl-D-galactosamine (in 100 mM MOPS buffer (pH 7.0) at 37°C) [Nakajima 2009b]; 103 s-1 for beta-D-galactopyranosyl-1,3-N-acetyl-D-galactosamine (in 100 mM MOPS buffer (pH 7.0) at 37°C) [Nakajima 2009b]
kcat/KM in Cutibacterium acnes: 0.01 mM-1 s-1 for beta-D-galactopyranosyl-1,3-N-acetyl-D-glucosamine (in 100 mM MOPS buffer (pH 7.0) at 37°C) [Nakajima 2009b]; 0.044 mM-1 s-1 for N-acetyl-D-glucosamine (in 100 mM MOPS buffer (pH 7.0) at 37°C) [Nakajima 2009b]; 0.73 mM-1 s-1 for beta-D-galactopyranosyl-1,3-N-acetyl-D-galactosamine (in 100 mM MOPS buffer (pH 7.0) at 37°C) [Nakajima 2009b]; 3.9 mM-1 s-1 for N-acetyl-D-galactosamine (in 100 mM MOPS buffer (pH 7.0) at 37°C) [Nakajima 2009b]
Molecular weight in Cutibacterium acnes: 80000 Da (His-tagged enzyme, SDS-PAGE) [Nakajima 2009b]; 83480 Da (His-tagged enzyme, calculated from amino acid sequence) [Nakajima 2009b]
pH optimum in Cutibacterium acnes: 7 [Nakajima 2009b]
Temperature optimum in Cutibacterium acnes: 37 °C [Nakajima 2009b]
pH stability in Cutibacterium acnes: 6.5-7.5 [Nakajima 2009b]
Thermal stability in Cutibacterium acnes: 37 °C (the enzyme is stable up to 37°C) [Nakajima 2009b]
Cloning in Cutibacterium acnes: expressed in Escherichia coli BL21(DE3) cells [Nakajima 2009b]
Purification in Cutibacterium acnes: Ni-NTA agarose column chromatography [Nakajima 2009b]

Enzyme: EC 2.4.1.211: 1,3-beta-galactosyl-N-acetylhexosamine phosphorylase.
Class: Transferases > Glycosyltransferases > Hexosyltransferases
Synonyms: 1,3-beta-galactosyl-N-acetylhexosamine phosphorylase, beta-1,3-galactosyl-N-acetylhexosamine phosphorylase, beta-D-galactopyranosyl-(1-3)-N-acetyl-D-hexosamine:phosphate galactosyltransferase, cphy0577 protein, cphy3030 protein, D-galactosyl-beta1,3-N-acetyl-D-hexosamine phosphorylase, Gal-GlyNAcP, Gal-HexNAcP, galacto-N-biose phosphorylase, galacto-N-biose/lacto-N-biose I phosphorylase, GalHexNAcP, GL-BP, GLNBP, GNB/LNB phosphorylase, GnpA, lacto-N-biose I phosphorylase, lacto-N-biose phosphorylase, lnba, lnba1, lnba2, LNBP, lnpA, N-biose/lacto-N-biose I-binding protein
Protein in Bifidobacterium longum: lnpA (E8MF13) [Kitaoka 2005, Hidaka 2009, Nishimoto 2012]; subspecies Bifidobacterium longum longum and subspecies Bifidobacterium longum infantis [Xiao 2010]; strain JCM1217 [Nishimoto 2009]; gltA (A8W790) (strain JCM1217) [Suzuki 2008]
Names used in Bifidobacterium longum: lnpA [Kitaoka 2005]; galacto-N-biose/lacto-N-biose I phosphorylase [Xiao 2010, Nishimoto 2009, Hidaka 2009]; GLNBP [Xiao 2010, Nishimoto 2009, Hidaka 2009]; GL-BP [Suzuki 2008]; N-biose/lacto-N-biose I-binding protein [Suzuki 2008]; Gal-HexNAcP [Hidaka 2009]; GalHexNAcP [Nishimoto 2012]
Protein in Bifidobacterium bifidum JCM 1254: studied in [Nishimoto 2007b, Nishimoto 2007c]
Names used in Bifidobacterium bifidum JCM 1254: lacto-N-biose phosphorylase [Nishimoto 2007b, Nishimoto 2007c]; lnba1 (isoform LNBP1) [Nishimoto 2007b]; lnba2 (isoform LNBP2) [Nishimoto 2007b]; LNBP [Nishimoto 2007b, Nishimoto 2007c]
Protein in Bifidobacterium longum subsp. Longum: studied in [Nishimoto 2007a, Nakajima 2008a]; lnpA (E8MF13) (gene lnpA, located in a gene cluster encoding a specific pathway for utilization of galacto-N-biose and lacto-N-biose) [Koyama 2013]; lnpA (E8MF13) [Nishimoto 2020]
Names used in Bifidobacterium longum subsp. Longum: 1,3-beta-galactosyl-N-acetylhexosamine phosphorylase [Nishimoto 2007a]; lacto-N-biose phosphorylase [Nishimoto 2007a]; lnba [Nishimoto 2007a]; LNBP [Nishimoto 2007a, Nakajima 2008a]; galacto-N-biose phosphorylase [Nakajima 2008a]; galacto-N-biose/lacto-N-biose I phosphorylase [Koyama 2013]; GLNBP [Koyama 2013, Nishimoto 2020]; GNB/LNB phosphorylase [Koyama 2013, Nishimoto 2020]; BLLJ-1623 [Nishimoto 2020]; galacto-N-biose/LNB phosphorylase [Nishimoto 2020]
Protein in Lachnoclostridium phytofermentans: Cphy_0577 (A9KIW5), Cphy_3030 (A9KQ75) (Cphy_0577 (A9KIW5): bacterium possesses three GalHexNAcP homologous genes, cphy0577 gene; anaerobic cellulolytic bacterium; Cphy_3030 (A9KQ75): bacterium possesses three GalHexNAcP homologous genes, Cphy3030 gene; anaerobic cellulolytic bacterium) [Nakajima 2009a]
Names used in Lachnoclostridium phytofermentans: cphy0577 protein [Nakajima 2009a]; cphy3030 protein [Nakajima 2009a]; D-galactosyl-beta1,3-N-acetyl-D-hexosamine phosphorylase [Nakajima 2009a]; GalHexNAcP [Nakajima 2009a]; GNB/LNB phosphorylase [Nakajima 2009a]
Protein in Bifidobacterium bifidum: DSM 20082 [Derensy-Dron 1999]; lnbp (Q5NU16) [Kitaoka 2005]; studied in [Xiao 2010]
Names used in Bifidobacterium bifidum: galacto-N-biose/lacto-N-biose I phosphorylase [Xiao 2010]; GLNBP [Xiao 2010]
Protein in Cutibacterium acnes: B7XEJ0, B7XEJ1 (B7XEJ0: strain JCM6473; B7XEJ1: strain JCM6425) [Nakajima 2009b]
Names used in Cutibacterium acnes: beta-1,3-galactosyl-N-acetylhexosamine phosphorylase [Nakajima 2009b]; galacto-N-biose phosphorylase [Nakajima 2009b]; GalHexNAcP [Nakajima 2009b]; GnpA [Nakajima 2009b]

References:
[Derensy-Dron 1999] Derensy-Dron, D.; Krzewinski, F.; Brassart, C.; Bouquelet, S. beta-1,3-Galactosyl-N-acetylhexosamine phosphorylase from Bifidobacterium bifidum DSM 20082: characterization, partial purification and relation to mucin degradation (1999), Biotechnol. Appl. Biochem., 29, 3-10.
[Kitaoka 2005] Kitaoka, M.; Tian, J.; Nishimoto, M. Novel putative galactose operon involving lacto-N-biose phosphorylase in Bifidobacterium longum (2005), Appl. Environ. Microbiol., 71, 3158-3162.
[Nishimoto 2007a] Nishimoto, M.; Kitaoka, M. Identification of N-acetylhexosamine 1-kinase in the complete lacto-N-biose I/galacto-N-biose metabolic pathway in Bifidobacterium longum (2007), Appl. Environ. Microbiol., 73, 6444-6449.
[Nakajima 2008a] Nakajima, M.; Nihira, T.; Nishimoto, M.; Kitaoka, M. Identification of galacto-N-biose phosphorylase from Clostridium perfringens ATCC13124 (2008), Appl. Microbiol. Biotechnol., 78, 465-471.
[Nishimoto 2007b] Nishimoto, M.; Kitaoka, M. Identification of the putative proton donor residue of lacto-N-biose phosphorylase (EC 2.4.1.211) (2007), Biosci. Biotechnol. Biochem., 71, 1587-1591.
[Nishimoto 2007c] Nishimoto, M.; Kitaoka, M. Practical preparation of lacto-N-biose I, a candidate for the bifidus factor in human milk (2007), Biosci. Biotechnol. Biochem., 71, 2101-2104.
[Nakajima 2009a] Nakajima, M.; Nishimoto, M.; Kitaoka, M. Characterization of three beta-galactoside phosphorylases from clostridium phytofermentans: discovery of D-galactosyl-beta1,4-L-rhamnose phosphorylase (2009), J. Biol. Chem., 284, 19220-19227.
[Xiao 2010] Xiao, J.Z.; Takahashi, S.; Nishimoto, M.; Odamaki, T.; Yaeshima, T.; Iwatsuki, K.; Kitaoka, M. Distribution of in vitro fermentation ability of lacto-N-biose I, a major building block of human milk oligosaccharides, in bifidobacterial strains (2010), Appl. Environ. Microbiol., 76, 54-59.
[Nakajima 2009b] Nakajima, M.; Nishimoto, M.; Kitaoka, M. Characterization of beta-1,3-galactosyl-N-acetylhexosamine phosphorylase from Propionibacterium acnes (2009), Appl. Microbiol. Biotechnol., 83, 109-115.
[Nishimoto 2009] Nishimoto, M.; Kitaoka, M. One-pot enzymatic production of beta-D-galactopyranosyl-(1->3)-2-acetamido-2-deoxy-D-galactose (galacto-N-biose) from sucrose and 2-acetamido-2-deoxy-D-galactose (N-acetylgalactosamine) (2009), Carbohydr. Res., 344, 2573-2576.
[Suzuki 2008] Suzuki, R.; Wada, J.; Katayama, T.; Fushinobu, S.; Wakagi, T.; Shoun, H.; Sugimoto, H.; Tanaka, A.; Kumagai, H.; Ashida, H.; Kitaoka, M.; Yamamoto, K. Structural and thermodynamic analyses of solute-binding protein from Bifidobacterium longum specific for core 1 disaccharide and lacto-N-biose I (2008), J. Biol. Chem., 283, 13165-13173.
[Hidaka 2009] Hidaka, M.; Nishimoto, M.; Kitaoka, M.; Wakagi, T.; Shoun, H.; Fushinobu, S. The crystal structure of galacto-N-biose/lacto-N-biose I phosphorylase: a large deformation of a TIM barrel scaffold (2009), J. Biol. Chem., 284, 7273-7283.
[Nishimoto 2012] Nishimoto, M.; Hidaka, M.; Nakajima, M.; Fushinobu, S.; Kitaoka, M. Identification of amino acid residues that determine the substrate preference of 1,3-beta-galactosyl-N-acetylhexosamine phosphorylase (2012), J. Mol. Catal. B, 74, 97-102.
[Koyama 2013] Koyama, Y.; Hidaka, M.; Nishimoto, M.; Kitaoka, M. Directed evolution to enhance thermostability of galacto-N-biose/lacto-N-biose I phosphorylase (2013), Protein Eng. Des. Sel., 26, 755-761.
[Nishimoto 2020] Nishimoto, M. Large scale production of lacto-N-biose I, a building block of type I human milk oligosaccharides, using sugar phosphorylases (2020), Biosci. Biotechnol. Biochem., 84, 17-24 .